Hmu, Hemomucin (Drosophila melanogaster)
========================================

Lipid-related gene in the LIPID MAPS Proteome Database (LMP008935). Gene ID 43294. UniProt Q9VB46.

Synonyms: CG3373; Dmel\CG3373; Rbp5; rrm5; RRM5; SPH210
Map Location: 97F1-97F1
GO function: hydrolase activity (IEA); receptor activity (NAS); strictosidine synthase activity (IEA)
GO process: biosynthetic process (IEA)
GO component: cell surface (IDA); endomembrane system (IDA); lipid particle (IDA)
Domains: Six-bladed beta-propeller, TolB-like; Strictosidine_synth_cons-reg